L-leucine biosynthesis in Hahella chejuensis (strain KCTC 2396)

Class: Amino-acid biosynthesis

Sub-pathway: L-leucine from 3-methyl-2-oxobutanoate
Step 2 of 4: 3-isopropylmalate dehydratase large subunit, gene leuC (HCH_02428), UniProt Q2SJD8, EC 4.2.1.33
  (2R,3S)-3-isopropylmalate = (2S)-2-isopropylmalate [RHEA:32287]
  Cofactors: [4Fe-4S] cluster
  Function: Catalyzes the isomerization between 2-isopropylmalate and 3-isopropylmalate, via the formation of 2-isopropylmaleate.
  Evidence for the pathway: by sequence model
Step 2 of 4: 3-isopropylmalate dehydratase small subunit, gene leuD (HCH_02429), UniProt Q2SJD7, EC 4.2.1.33
  (2R,3S)-3-isopropylmalate = (2S)-2-isopropylmalate [RHEA:32287]
  Evidence for the pathway: by sequence model
Step 3 of 4: 3-isopropylmalate dehydrogenase, gene leuB (HCH_02430), UniProt Q2SJD6, EC 1.1.1.85
  (2R,3S)-3-isopropylmalate + NAD(+) = 4-methyl-2-oxopentanoate + CO2 + NADH [RHEA:32271]
  Cofactors: Mg(2+), Mn(2+)
  Location: Cytoplasm
  Evidence for the pathway: by sequence model
